PLEK: innate immunity interactions
Curated in InnateDB. Organism: Homo sapiens.

IL7R interacts with PLEK (physical association). anti bait coimmunoprecipitation, CD4-positive helper T cell, PMID 20167604